Artemether Metabolism Pathway
Source: PathBank, through Pathway Commons. Organism: Homo sapiens.
These relations were computed from reaction records, so a cited paper may support only one of the underlying steps.

Binary relations derived from the pathway's reactions:
CYP3A4 catalyses a step that precedes the step catalysed by UGT1A9 [PMID 19487251, 24854283, 29698620, 31299240]; UGT2B7 [PMID 8423545, 8517101, 12527334, 19487251, 21415305, 31299240 and 1 more].
CYP3A5 catalyses a step that precedes the step catalysed by UGT1A9, UGT2B7.
Each of Dihydroartemisinin (DHA), UDP-alpha-D-glucuronic acid is consumed under control of UGT1A9, UGT2B7.
artemether is consumed under control of CYP3A4, CYP3A5.
Each of Dihydroartemisinin (DHA), UDP-alpha-D-glucuronic acid is used to produce UDP.
artemether is used to produce Dihydroartemisinin (DHA), formaldehyde.
CYP3A4 controls production of formaldehyde [PMID 9586962]; Dihydroartemisinin (DHA).
CYP3A5 controls production of Dihydroartemisinin (DHA), formaldehyde.
UGT1A9 controls production of UDP [PMID 8687483, 12433823, 14570768, 15135306, 16258079].
UGT2B7 controls production of UDP [PMID 8687483, 16258079].
Dihydroartemisinin (DHA) reacts with UDP-alpha-D-glucuronic acid.

Genes (4): CYP3A4, CYP3A5, UGT1A9, UGT2B7
Small molecules (5): Dihydroartemisinin (DHA); UDP; UDP-alpha-D-glucuronic acid; artemether; formaldehyde